scopoletin biosynthesis

Source: MetaCyc pathway diagram

Identifier: PWY-6792

Processes:
1. trans-caffeoyl-CoA + SAM => feruloyl-CoA + SAH + H+
   catalysed by: caffeoyl-CoA 3-O methyltransferase; phenylpropanoid/flavonoid O-methyltransferase (needs or is activated by Zn2+, Ca2+, Co2+, Mg2+) (inhibited by Cu2+); caffeoyl-CoA O-methyltransferase [multifunctional]; caffeoyl-CoA O-methyltransferase; AT4G26220; COMT
2. 2-oxoglutarate + O2 + feruloyl-CoA => 6'-hydroxyferuloyl-CoA + succinate + CO2
   catalysed by: IbF6H2-1-1; At3G13610; 4-coumaroyl 2'-hydroxylase (needs or is activated by Fe2+) (inhibited by psoralen)
3. 6'-hydroxyferuloyl-CoA => coenzyme A + scopoletin
